# EDA2R
Organism: Homo sapiens
Protein name: Tumor necrosis factor receptor superfamily member 27

Ligands in cell-cell communication lists:
EDA (Ectodysplasin-A): listed by Baccin 2019 (via LIANA), CellChatDB (via LIANA), CellChatDB v2, CellPhoneDB (via LIANA), CellTalkDB, Cellinker (via LIANA), ConnectomeDB2025, EMBRACE (via LIANA), Guide to Pharmacology (via LIANA), HPMR (via LIANA), ICELLNET (via LIANA), ICELLNET v2, LIANA consensus, LRdb, NicheNet v1, NicheNet v2, OmniPath ligrecextra, Ramilowski 2015, connectomeDB2020, iTALK; EDA signalling; secreted signaling; KEGG: hsa04060; Cytokine: TNF; secreted ligand; literature supported; stimulation; PMID 10484778, 11039935, 12084975, 12270937
FCGR3B (Low affinity immunoglobulin gamma Fc region receptor III-B): listed by Cellinker (via LIANA), NicheNet v2
ICAM1 (Intercellular adhesion molecule 1): listed by NicheNet v1; predicted